Relations of Homo sapiens ATCAY in Comparative Toxicogenomics Database, through Pathway Commons
Pathway Commons computed the links between genes from records about chemicals. Many just mean that two genes share a chemical or a treatment in the cited papers.

ATCAY has its expression controlled by NOG [PMID 27188386].
ATCAY is affected by Licochalcone B [PMID 33647349]; Resveratrol [PMID 23557933]; S-(1,2-dichlorovinyl)-L-cysteine [PMID 33725128, 35811015]; aflatoxin B1 [PMID 30157460]; aldehyde [PMID 25014914]; all-trans-retinoic acid [PMID 21934132]; benzo[a]pyrene [PMID 27901495, 30157460]; benzo[e]pyrene [PMID 30157460]; bis(2-ethylhexyl) phthalate [PMID 31163220]; bisphenol A [PMID 31601247]; butanal [PMID 26079696]; cadmium atom [PMID 35301059]; carbamazepine [PMID 25979313]; dorsomorphin [PMID 27188386]; fulvestrant [PMID 31601247]; lipopolysaccharide [PMID 35811015]; methapyrilene [PMID 30157460]; niclosamide [PMID 36318118]; pentanal [PMID 26079696]; phenylmercury acetate [PMID 26272509, 27188386]; propanal [PMID 26079696]; valproic acid [PMID 24935251, 25979313]; vorinostat [PMID 27188386].